# acacetin
Type: natural product

Targets:
1. CYP1A1 [CYP1A1] (inhibitor, inhibition; pKi 7.3; human; PMID 28458135)
2. CYP1B1 [CYP1B1] (inhibitor, inhibition; pKi 8.1; human; PMID 28458135)
3. Monoamine oxidase A [MAOA] (inhibitor, inhibition; pKi 7.2; human; PMID 27754693)
4. Monoamine oxidase B [MAOB] (inhibitor, inhibition; pKi 7.3; human; PMID 27754693)